Relations of Homo sapiens CDK6 in Comparative Toxicogenomics Database, through Pathway Commons
Gene-to-gene relations here were derived automatically, often by joining two papers through a shared chemical. They need not mean that one gene acts on the other.

CDK6 changes the state of MEF2D; RB1 [PMID 1756735, 1826560, 1828392, 1828393, 1828394, 8246996 and 221 more]; RBL2 [PMID 9144196, 11157749, 12006580, 12435635, 19369195, 19413330 and 15 more]; RPS6KB1 [PMID 24986516]; SENP3; ZEB1.
CDK6 controls expression of CCNA1 [PMID 24169358].
CDK6 has its expression controlled by GADD45A [PMID 26095818]; IFNA1 [PMID 20370541]; IFNA13 [PMID 20370541]; INS [PMID 28628672]; NOG [PMID 27188386]; ORAI1 [PMID 32844545]; PPARA [PMID 19710929].
CDK6 has its state changed by ABCC1 [PMID 10850458, 12018890, 23052202]; AQP7 [PMID 11972053, 32406909]; AQP9 [PMID 10850458, 11972053, 15336539, 16968895, 19100828, 19341753 and 3 more]; AS3MT [PMID 28537708, 32406909]; CSF3 [PMID 10850458, 22940758]; CTSL [PMID 23968587, 32406909]; CYP2A6 [PMID 18805435]; GSTO1 [PMID 16930657, 32406909]; HNRNPA1 [PMID 34822839]; OGA; PNP [PMID 12928150, 19248796, 32406909]; SLC2A1 [PMID 10850458, 17064664]; SLCO1B1 [PMID 16479312, 32406909].
CDK6 is affected by (-)-epigallocatechin 3-gallate [PMID 15142168, 22079256]; (Z)-3-butylidenephthalide [PMID 16987298]; 17beta-estradiol [PMID 23094148, 24481588, 31614463, 32844545]; 17beta-hydroxy-5alpha-androstan-3-one [PMID 29581250]; 2,2',4,4'-Tetrabromodiphenyl ether [PMID 26988655]; 2,3,7,8-tetrachlorodibenzodioxine [PMID 12377990]; 2-methylcholine [PMID 21179406]; 3,3'-diindolylmethane [PMID 22290291, 22514694]; 3-isobutyl-1-methyl-7H-xanthine [PMID 28628672]; 4-(N-nitrosomethylamino)-1-(3-pyridyl)butan-1-one [PMID 18805435]; Arsenic [PMID 20654705, 25304211, 25868784]; Arsenic Trioxide [PMID 10850458, 12480548, 29266867, 32645343]; Butylparaben [PMID 24481588]; CGP 52608 [PMID 28238834]; Dasatinib [PMID 20664932, 29266867]; Glyphosate [PMID 24073338]; N-methyl-4-phenylpyridinium [PMID 24806433]; Nicotine [PMID 16949557, 18805435]; Panduratin A [PMID 16497706]; Piplartine [PMID 29109039]; Resveratrol [PMID 15122319, 16761963, 18347188, 23557933, 23750556]; Ribociclib [PMID 29091774]; Rosiglitazone [PMID 25596134]; SB 203580 [PMID 23112108]; Tryptanthrine [PMID 23500671].
CDK6 is affected by U0126 [PMID 12710931]; Vanadium [PMID 19000753]; acrolein [PMID 32699268]; acteoside [PMID 17634406]; adefovir pivoxil [PMID 25596134]; all-trans-retinoic acid [PMID 21934132]; alpha-pinene [PMID 32699268]; aristolochic acid A [PMID 33212167]; arsenite(3-) [PMID 23974009, 32406909]; atrazine [PMID 22378314, 23358194]; benzo[a]pyrene [PMID 19770486, 20064835, 21569818, 27901495, 34015484]; benzo[a]pyrene diol epoxide I [PMID 19150397, 20018196, 26238291]; berberine [PMID 16505103]; betulinic acid [PMID 30136359]; birabresib [PMID 30647404]; bis(2-ethylhexyl) phthalate [PMID 31163220]; bisphenol A [PMID 27998958, 31601247]; bisphenol F [PMID 28628672]; butyric acid [PMID 19435910]; cadmium dichloride [PMID 25596134]; caffeine [PMID 35688186]; cannabidiol [PMID 34871667]; cantharidin [PMID 27113412]; carbamazepine [PMID 24752500]; chloroacetaldehyde [PMID 25596134].
CDK6 is affected by chloropicrin [PMID 26352163, 28476498]; chromium(6+) [PMID 23940686]; cisplatin [PMID 20195699, 25596134, 27392435, 27594783]; clodronic acid [PMID 25596134]; cobalt dichloride [PMID 19320972]; columbamine [PMID 23124089]; copper(II) oxide [PMID 22077320]; copper(II) sulfate [PMID 19549813]; coptisine [PMID 30472432]; curcumin [PMID 18156803]; cyclosporin A [PMID 25562108, 25596134]; deguelin [PMID 33512557]; dexamethasone [PMID 28628672]; diclofenac [PMID 24752500]; dieckol [PMID 36683349]; dioscin [PMID 33359023]; dioxygen [PMID 25596134]; dorsomorphin [PMID 27188386]; doxorubicin [PMID 29803840]; dronedarone [PMID 29616291]; embelin [PMID 24694877]; endosulfan [PMID 26714676, 29705383, 30090376]; enzyme inhibitor [PMID 23301498]; erlotinib hydrochloride [PMID 30136359]; ethyl methanesulfonate [PMID 23649840].
CDK6 is affected by eugenol [PMID 22686307]; fenpyroximate [PMID 33512557]; formaldehyde [PMID 23649840]; fulvestrant [PMID 24169358, 31601247]; furazolidone [PMID 23112108, 26095818]; galangin [PMID 25450235]; gefitinib [PMID 30136359]; geldanamycin [PMID 26705709]; genistein [PMID 22228119]; hesperidin [PMID 34984768]; ibuprofen [PMID 25596134]; ifosfamide [PMID 25596134]; indole-3-methanol [PMID 16082211, 18023427, 20570586]; indometacin [PMID 28628672]; irinotecan [PMID 18927307]; isoeugenol [PMID 22686307]; ivermectin [PMID 32959892]; mercury dibromide [PMID 26272509, 27188386]; methotrexate [PMID 24449571]; methyl methanesulfonate [PMID 23649840, 26011545]; methylarsonous acid [PMID 24625837]; methylmercury chloride [PMID 23103053, 28001369]; methylparaben [PMID 24481588, 31745603]; nickel sulfate [PMID 22714537]; ouabain [PMID 31436044].
CDK6 is affected by ozone [PMID 32699268]; p-chloromercuribenzoic acid [PMID 26272509, 27188386]; paclitaxel [PMID 36683349]; palbociclib [PMID 20473330, 22094256, 22869556, 23138228, 29091774]; panobinostat [PMID 24435446, 26272509, 27188386]; paracetamol [PMID 21420995, 33387578]; perfluorohexanesulfonic acid [PMID 34843762]; perfluorooctane-1-sulfonic acid [PMID 32700164]; perfluorooctanoic acid [PMID 29502166]; phenylmercury acetate [PMID 26272509, 27188386]; phorbol 13-acetate 12-myristate [PMID 24073338]; pirinixic acid [PMID 19710929]; platycodin D [PMID 28711525]; ponatinib [PMID 25053825]; potassium chromate [PMID 22079256]; potassium dichromate [PMID 23718831]; propylparaben [PMID 24481588]; quercetin [PMID 23727915, 25293876]; quizartinib [PMID 25053825]; ritonavir [PMID 16551874, 19386116]; rottlerin [PMID 16959960]; silibinin [PMID 25868784]; sodium arsenite [PMID 22714537, 29039521]; sorafenib [PMID 16959960]; sulindac [PMID 16488075].
CDK6 is affected by tebufenpyrad [PMID 33512557]; temozolomide [PMID 31758290]; tetracaine [PMID 34822839]; thimerosal [PMID 27188386]; torcetrapib [PMID 23228038]; trichostatin A [PMID 23770000, 24935251, 26272509, 27188386]; triclosan [PMID 30510588]; troglitazone [PMID 19140230]; usnic acid [PMID 27369375]; valproic acid [PMID 21427059, 23179753, 24383497, 24935251, 26272509, 27188386 and 1 more]; venetoclax [PMID 30647404]; vinclozolin [PMID 36498866]; volatile organic compound [PMID 32699268]; vorinostat [PMID 26272509, 27188386]; zidovudine [PMID 20370541].
CDK6 is in a complex with BRD4; CCND1 [PMID 8930396, 9447971, 14681455]; CCND3 [PMID 8930396, 9447971, 14681455]; CDC37; CDKN1A [PMID 8930396]; CDKN1B; CDKN2A; G3BP1; RORA; SP1.